Curated chemical-gene interactions, Comparative Toxicogenomics Database (part 28 of 41)
Organism: Mus musculus

- Rimonabant inhibits the reaction [the compound results in increased expression of WSB1 mRNA] (PMID 19030233)
- 3,4,3',4'-tetrachlorobiphenyl inhibits the reaction [the compound results in increased expression of WWP1 mRNA] (PMID 19467301)
- Rimonabant inhibits the reaction [the compound results in increased expression of WWP1 mRNA] (PMID 19030233)
- Rimonabant inhibits the reaction [the compound results in increased expression of WWTR1 mRNA] (PMID 19030233)
- 7,14-dihydroxydocosa-4,8,10,12,16,19-hexaenoic acid inhibits the reaction [the compound results in increased expression of XBP1 mRNA alternative form] (PMID 29414781)
- [the compound co-treated with Streptozocin] results in increased splicing of XBP1 mRNA (PMID 33812996)
- Exenatide inhibits the reaction [the compound results in increased splicing of XBP1 mRNA] (PMID 30253173)
- imeglimin inhibits the reaction [[NG-Nitroarginine Methyl Ester co-treated with the compound] results in decreased splicing of XBP1 mRNA] (PMID 34375928)
- [NG-Nitroarginine Methyl Ester co-treated with the compound] results in decreased splicing of XBP1 mRNA (PMID 34375928)
- [the compound co-treated with Dietary Sucrose] results in decreased expression of XPNPEP1 protein (PMID 39910959)
- torularhodin inhibits the reaction [the compound results in decreased expression of YAP1 protein] (PMID 36234935)
- [the compound co-treated with Dietary Sucrose] results in decreased expression of YBX1 protein (PMID 39910959)
- [the compound co-treated with Dietary Sucrose co-treated with 9,10-Dimethyl-1,2-benzanthracene] results in increased expression of YBX2 protein (PMID 39910959)
- 3,4,3',4'-tetrachlorobiphenyl inhibits the reaction [the compound results in increased expression of YME1L1 mRNA] (PMID 19467301)
- [Cadmium co-treated with the compound] results in decreased expression of YTHDC2 mRNA (PMID 36084736)
- [Cadmium co-treated with the compound] results in increased expression of YTHDF2 mRNA (PMID 36084736)
- [Cadmium co-treated with the compound] results in increased expression of YTHDF2 protein (PMID 36084736)
- [Cadmium co-treated with the compound] results in increased expression of YTHDF3 mRNA (PMID 36084736)
- [Cadmium co-treated with the compound] results in increased expression of YTHDF3 protein (PMID 36084736)
- [the compound co-treated with Dietary Sucrose] results in increased expression of YWHAB protein (PMID 39910959)
- 3,4,3',4'-tetrachlorobiphenyl inhibits the reaction [the compound results in increased expression of ZAP70 mRNA] (PMID 19467301)
- [Streptozocin co-treated with the compound co-treated with Diethylhexyl Phthalate] results in increased expression of ZBED4-PS1 mRNA (PMID 33484791)
- 3,4,3',4'-tetrachlorobiphenyl inhibits the reaction [the compound results in increased expression of ZBTB44 mRNA] (PMID 19467301)
- [the compound co-treated with Dietary Sucrose] results in decreased expression of ZC3H4 protein (PMID 39910959)
- Diethylhexyl Phthalate inhibits the reaction [[Streptozocin co-treated with the compound] results in decreased expression of ZCCHC18 mRNA] (PMID 33484791)
- [Streptozocin co-treated with the compound] results in decreased expression of ZCCHC18 mRNA (PMID 33484791)
- Rimonabant inhibits the reaction [the compound results in increased expression of ZDHHC2 mRNA] (PMID 19030233)
- Rimonabant inhibits the reaction [the compound results in decreased expression of ZDHHC7 mRNA] (PMID 19030233)
- 3,4,3',4'-tetrachlorobiphenyl inhibits the reaction [the compound results in increased expression of ZFAND2B mRNA] (PMID 19467301)
- Diethylhexyl Phthalate inhibits the reaction [[Streptozocin co-treated with the compound] results in increased expression of ZFP184 mRNA] (PMID 33484791)
- [Streptozocin co-treated with the compound] results in increased expression of ZFP184 mRNA (PMID 33484791)
- Diethylhexyl Phthalate inhibits the reaction [[Streptozocin co-treated with the compound] results in decreased expression of ZFP239 mRNA] (PMID 33484791)
- [Streptozocin co-treated with the compound] results in decreased expression of ZFP239 mRNA (PMID 33484791)
- Metformin inhibits the reaction [the compound results in increased expression of ZFP57 protein] (PMID 36375515)
- 3,4,3',4'-tetrachlorobiphenyl inhibits the reaction [the compound results in increased expression of ZFP622 mRNA] (PMID 19467301)
- [the compound co-treated with Dietary Sucrose] results in decreased expression of ZFP804B protein (PMID 39910959)
- Rimonabant inhibits the reaction [the compound results in increased expression of ZHX1 mRNA] (PMID 19030233)
- [the compound co-treated with Dietary Sucrose co-treated with 9,10-Dimethyl-1,2-benzanthracene] results in increased expression of ZNF428 protein (PMID 39910959)
- Rimonabant inhibits the reaction [the compound results in increased expression of ZNRF2 mRNA] (PMID 19030233)
- [Streptozocin co-treated with the compound co-treated with Diethylhexyl Phthalate] results in decreased expression of ZPBP2 mRNA (PMID 33484791)
- 3,4,3',4'-tetrachlorobiphenyl inhibits the reaction [the compound results in increased expression of ZYG11B mRNA] (PMID 19467301)

Effects on cell and tissue processes:
- the compound results in decreased ABC-type transporter activity, in Ileum (PMID 39426530)
- the compound affects acetate metabolic process, in Serum (PMID 33070067)
- [the compound affects acetate metabolic process] which results in decreased abundance of Acetates, in Serum (PMID 33070067)
- the compound promotes the reaction [[imidacloprid results in decreased AMP-activated protein kinase activity] which results in decreased acetyl-CoA carboxylase activity], in Liver (PMID 27960282)
- [the compound results in decreased AMP-activated protein kinase activity] which results in decreased acetyl-CoA carboxylase activity, in Liver (PMID 27960282)
- imidacloprid promotes the reaction [[the compound results in decreased AMP-activated protein kinase activity] which results in decreased acetyl-CoA carboxylase activity], in Liver (PMID 27960282)
- bisphenol A promotes the reaction [the compound results in decreased aconitate hydratase activity], in Liver (PMID 33265944)
- the compound results in decreased aconitate hydratase activity, in Liver (PMID 33265944)
- Dibutyl Phthalate promotes the reaction [[Streptozocin co-treated with the compound] results in decreased activation of protein kinase B activity], in Pancreas (PMID 29526571)
- [the compound co-treated with Streptozocin] results in decreased activation of protein kinase B activity, in Liver (PMID 33812996)
- [the compound co-treated with Streptozocin] results in decreased activation of protein kinase B activity, in Muscle, Skeletal (PMID 33812996)
- the compound inhibits the reaction [INS1 protein results in increased activation of protein kinase B activity], in Epididymis, Adipose Tissue, White (PMID 26397111)
- the compound inhibits the reaction [INS protein results in increased activation of protein kinase B activity], in Heart (PMID 27128347)
- the compound inhibits the reaction [INS protein results in increased activation of protein kinase B activity], in Lung (PMID 27128347)
- the compound inhibits the reaction [INS protein results in increased activation of protein kinase B activity], in Aorta (PMID 27128347)
- the compound results in decreased activation of protein kinase B activity, in Epididymis, Adipose Tissue, White (PMID 24465016)
- L 783281 inhibits the reaction [Dibutyl Phthalate promotes the reaction [[Streptozocin co-treated with the compound] results in decreased activation of protein kinase B activity]], in Pancreas (PMID 29526571)
- L 783281 inhibits the reaction [[Streptozocin co-treated with the compound] results in decreased activation of protein kinase B activity], in Pancreas (PMID 29526571)
- NUS1 protein inhibits the reaction [[the compound co-treated with Streptozocin] results in decreased activation of protein kinase B activity], in Liver (PMID 33812996)
- NUS1 protein inhibits the reaction [[the compound co-treated with Streptozocin] results in decreased activation of protein kinase B activity], in Muscle, Skeletal (PMID 33812996)
- Quercetin inhibits the reaction [the compound results in decreased activation of protein kinase B activity], in Epididymis, Adipose Tissue, White (PMID 24465016)
- Sodium Selenite promotes the reaction [[Streptozocin co-treated with the compound] results in decreased activation of protein kinase B activity], in Liver (PMID 26522834)
- [Streptozocin co-treated with the compound] results in decreased activation of protein kinase B activity, in Liver (PMID 26522834)
- [Streptozocin co-treated with the compound] results in decreased activation of protein kinase B activity, in Pancreas (PMID 29526571)
- [the compound co-treated with Cholesterol, Dietary] promotes the reaction [Silver Compounds results in increased acute inflammatory response], in Lung (PMID 34601004)
- the compound affects acyl-CoA metabolic process, in Liver (PMID 28077572)
- the compound affects acyl-CoA metabolic process, in Adipose Tissue, White (PMID 28077572)
- the compound affects acyl-CoA metabolic process, in Pancreas (PMID 28077572)
- [the compound affects acyl-CoA metabolic process] which results in decreased abundance of 3-hydroxybutyryl-coenzyme A, in Adipose Tissue, White (PMID 28077572)
- [the compound affects acyl-CoA metabolic process] which results in decreased abundance of Acetyl Coenzyme A, in Liver (PMID 28077572)
- [the compound affects acyl-CoA metabolic process] which results in decreased abundance of Acetyl Coenzyme A, in Pancreas (PMID 28077572)
- [the compound affects acyl-CoA metabolic process] which results in decreased abundance of crotonyl-coenzyme A, in Adipose Tissue, White (PMID 28077572)
- [the compound affects acyl-CoA metabolic process] which results in decreased abundance of isobutyryl-coenzyme A, in Adipose Tissue, White (PMID 28077572)
- [the compound affects acyl-CoA metabolic process] which results in decreased abundance of propionyl-coenzyme A, in Liver (PMID 28077572)
- [the compound affects acyl-CoA metabolic process] which results in decreased abundance of propionyl-coenzyme A, in Adipose Tissue, White (PMID 28077572)
- 1,1-dimethylbutyl-1-deoxy-Delta(9)-THC inhibits the reaction [the compound results in increased adipose tissue development], in Epididymis (PMID 32949586)
- 1,1-dimethylbutyl-1-deoxy-Delta(9)-THC inhibits the reaction [the compound results in increased adipose tissue development], in Groin (PMID 32949586)
- celastrol inhibits the reaction [the compound results in increased adipose tissue development], in Epididymis, Adipose Tissue, White (PMID 35679966)
- delta(9)-tetrahydrocannabinolic acid inhibits the reaction [the compound results in increased adipose tissue development], in Adipose Tissue (PMID 33341026)
- the compound affects adipose tissue development, in Groin (PMID 30597221)
- the compound results in increased adipose tissue development, in Epididymis, Adipose Tissue (PMID 24025686)
- the compound results in increased adipose tissue development, in Subcutaneous Fat (PMID 25734695)
- the compound results in increased adipose tissue development, in Adipose Tissue (PMID 27805061, 28556482, 32768577)
- the compound results in increased adipose tissue development, in Epididymis (PMID 12177191, 29986310, 32949586)
- the compound results in increased adipose tissue development, in Groin (PMID 32949586)
- the compound results in increased adipose tissue development, in Adipose Tissue, White (PMID 28842503)
- the compound results in increased adipose tissue development, in Adipose Tissue, Brown (PMID 28842503)
- the compound results in increased adipose tissue development, in Epididymis, Adipose Tissue, White (PMID 35679966)
- the compound results in increased adipose tissue development, in Abdominal Fat (PMID 35430252)
- the compound results in increased adipose tissue development, in Intra-Abdominal Fat (PMID 35430252)
- the compound results in increased adipose tissue development, in Liver (PMID 22227333)
- fenugreek seed meal inhibits the reaction [the compound results in increased adipose tissue development], in Adipose Tissue (PMID 32768577)
- flavangenol inhibits the reaction [the compound results in increased adipose tissue development], in Liver (PMID 22227333)
- Folic Acid inhibits the reaction [the compound results in increased adipose tissue development], in Epididymis (PMID 29986310)
- gingerenone A inhibits the reaction [the compound results in increased adipose tissue development], in Adipose Tissue (PMID 28556482)
- Harmine inhibits the reaction [the compound results in increased adipose tissue development], in Adipose Tissue (PMID 27805061)
- iodopravadoline inhibits the reaction [1,1-dimethylbutyl-1-deoxy-Delta(9)-THC inhibits the reaction [the compound results in increased adipose tissue development]], in Epididymis (PMID 32949586)
- iodopravadoline inhibits the reaction [1,1-dimethylbutyl-1-deoxy-Delta(9)-THC inhibits the reaction [the compound results in increased adipose tissue development]], in Groin (PMID 32949586)
- Plant Oils inhibits the reaction [the compound affects adipose tissue development], in Groin (PMID 30597221)
- [Quercetin affects the activity of SIRT1 protein] inhibits the reaction [the compound results in increased adipose tissue development], in Epididymis, Adipose Tissue (PMID 24025686)
- Quercetin inhibits the reaction [the compound results in increased adipose tissue development], in Epididymis, Adipose Tissue (PMID 24025686)
- VCP protein mutant form promotes the reaction [the compound results in increased adipose tissue development], in Intra-Abdominal Fat (PMID 35430252)
- VGF protein affects the reaction [the compound results in increased adipose tissue development], in Epididymis (PMID 12177191)
- [RAPGEF3 protein affects the susceptibility to the compound] which affects adult feeding behavior (PMID 27381457)
- the compound results in decreased aerobic respiration, in Adipose Tissue, White (PMID 33254826)
- [INSR protein affects the susceptibility to the compound] which affects aerobic respiration (PMID 34801552)
- the compound affects amino acid biosynthetic process, in Serum (PMID 33070067)
- [the compound affects amino acid biosynthetic process] which results in decreased abundance of Alanine, in Serum (PMID 33070067)
- [the compound affects amino acid biosynthetic process] which results in decreased abundance of Glutamic Acid, in Serum (PMID 33070067)
- [the compound affects amino acid biosynthetic process] which results in decreased abundance of Glycine, in Serum (PMID 33070067)
- [the compound affects amino acid biosynthetic process] which results in decreased abundance of Isoleucine, in Serum (PMID 33070067)
- [the compound affects amino acid biosynthetic process] which results in decreased abundance of Leucine, in Serum (PMID 33070067)
- [the compound affects amino acid biosynthetic process] which results in decreased abundance of Lysine, in Serum (PMID 33070067)
- [the compound affects amino acid biosynthetic process] which results in decreased abundance of Phenylalanine, in Serum (PMID 33070067)
- [the compound affects amino acid biosynthetic process] which results in decreased abundance of Valine, in Serum (PMID 33070067)
- 7,14-dihydroxydocosa-4,8,10,12,16,19-hexaenoic acid inhibits the reaction [the compound results in decreased AMP-activated protein kinase activity], in Liver (PMID 29414781)
- acanthoic acid inhibits the reaction [[the compound results in increased negative regulation of protein serine/threonine kinase activity] which results in decreased AMP-activated protein kinase activity], in Liver (PMID 31421115)
- the compound promotes the reaction [imidacloprid results in decreased AMP-activated protein kinase activity], in Adipose Tissue, White (PMID 27960282)
- the compound promotes the reaction [imidacloprid results in decreased AMP-activated protein kinase activity], in Liver (PMID 27960282)
- the compound promotes the reaction [[imidacloprid results in decreased AMP-activated protein kinase activity] which results in decreased positive regulation of peptidyl-serine phosphorylation], in Liver (PMID 27960282)
- the compound results in decreased AMP-activated protein kinase activity, in Liver (PMID 26634892, 27960282, 29414781)
- the compound results in decreased AMP-activated protein kinase activity, in Adipose Tissue, White (PMID 27960282)
- [the compound results in decreased AMP-activated protein kinase activity] which results in decreased positive regulation of peptidyl-serine phosphorylation, in Liver (PMID 27960282)
- [the compound results in increased negative regulation of protein serine/threonine kinase activity] which results in decreased AMP-activated protein kinase activity, in Liver (PMID 31421115)
- [the compound results in increased peptidyl-threonine phosphorylation] which results in increased AMP-activated protein kinase activity, in Kidney (PMID 32035863)
- imidacloprid promotes the reaction [the compound results in decreased AMP-activated protein kinase activity], in Liver (PMID 27960282)
- imidacloprid promotes the reaction [[the compound results in decreased AMP-activated protein kinase activity] which results in decreased positive regulation of peptidyl-serine phosphorylation], in Liver (PMID 27960282)
- Lignin analog promotes the reaction [[the compound results in increased peptidyl-threonine phosphorylation] which results in increased AMP-activated protein kinase activity], in Kidney (PMID 32035863)
- the compound affects AMP metabolic process, in Liver (PMID 26400185)
- [the compound affects AMP metabolic process] which results in decreased abundance of Adenosine Monophosphate, in Liver (PMID 26400185)
- Folic Acid inhibits the reaction [[the compound affects AMP metabolic process] which results in decreased abundance of Adenosine Monophosphate], in Liver (PMID 26400185)
- Melatonin inhibits the reaction [[Particulate Matter co-treated with the compound] results in decreased antioxidant activity], in Testis, Spermatozoa (PMID 37994397)
- [Particulate Matter co-treated with the compound] results in decreased antioxidant activity, in Testis, Spermatozoa (PMID 37994397)
- the compound affects aorta morphogenesis, in Aorta (PMID 27370414)
- Zinc deficiency promotes the reaction [the compound affects aorta morphogenesis], in Aorta (PMID 27370414)
- Zinc inhibits the reaction [the compound affects aorta morphogenesis], in Aorta (PMID 27370414)
- the compound promotes the reaction [sodium arsenite results in increased apoptotic chromosome condensation], in Liver, Cell Nucleus (PMID 30302732)
- the compound results in increased apoptotic chromosome condensation, in Liver, Cell Nucleus (PMID 30302732)
- sodium arsenite promotes the reaction [the compound results in increased apoptotic chromosome condensation], in Liver, Cell Nucleus (PMID 30302732)
- the compound inhibits the reaction [Acrylamide results in increased apoptotic DNA fragmentation], in Testis (PMID 19750022)
- 2,3,5-trichloro-6-phenyl-(1,4)benzoquinone promotes the reaction [[APOE protein affects the susceptibility to the compound] which affects apoptotic process], in Aorta (PMID 35349355)
- [APOE protein affects the susceptibility to the compound] which affects apoptotic process, in Aorta (PMID 35349355)
- [the compound co-treated with Cholesterol, Dietary co-treated with Dietary Sucrose co-treated with Fructose co-treated with Ethanol] results in increased apoptotic process, in Liver (PMID 37271273)
- [the compound co-treated with Cholesterol, Dietary co-treated with Dietary Sucrose co-treated with Fructose] results in increased apoptotic process, in Liver (PMID 37271273)
- [the compound co-treated with Sitagliptin Phosphate] results in increased apoptotic process, in Acinar Cells (PMID 24534256)
- the compound results in increased apoptotic process, in Acinar Cells (PMID 24534256)
- the compound results in increased apoptotic process, in Liver, Hepatocytes (PMID 23832548)
- the compound results in increased apoptotic process, in Germ Cells (PMID 34998821)
- [Exenatide co-treated with the compound] results in increased apoptotic process, in Acinar Cells (PMID 24534256)
- ginsenoside Rg3 inhibits the reaction [[Streptozocin co-treated with the compound] results in increased apoptotic process], in Retinal Pigment Epithelium (PMID 39579577)
- [Methionine deficiency co-treated with Choline deficiency co-treated with the compound] results in increased apoptotic process, in Liver (PMID 31678261)
- Resveratrol inhibits the reaction [the compound results in increased apoptotic process], in Liver, Hepatocytes (PMID 23832548)
- scutellarin inhibits the reaction [[Streptozocin co-treated with the compound] results in increased apoptotic process], in Heart (PMID 34610774)
- Sitagliptin Phosphate promotes the reaction [the compound results in increased apoptotic process], in Acinar Cells (PMID 24534256)
- Smoke affects the reaction [[Methionine deficiency co-treated with Choline deficiency co-treated with the compound] results in increased apoptotic process], in Liver (PMID 31678261)
- [Streptozocin co-treated with the compound] results in increased apoptotic process, in Aorta (PMID 24707343)
- [Streptozocin co-treated with the compound] results in increased apoptotic process, in Heart (PMID 34610774)
- [Streptozocin co-treated with the compound] results in increased apoptotic process, in Retinal Pigment Epithelium (PMID 39579577)
- sulforaphane inhibits the reaction [[Streptozocin co-treated with the compound] results in increased apoptotic process], in Aorta (PMID 24707343)
- the compound inhibits the reaction [2,2',4,4'-tetrabromodiphenyl ether results in increased arabinose biosynthetic process], in Feces (PMID 29523931)
- the compound results in increased arabinose biosynthetic process, in Feces (PMID 29523931)
- bisphenol A promotes the reaction [the compound results in increased astrocyte activation], in Hypothalamus (PMID 33254826)
- bisphenol A promotes the reaction [[the compound results in increased astrocyte activation] which results in increased expression of GFAP protein], in Hypothalamus (PMID 33254826)
- the compound promotes the reaction [Lead results in increased astrocyte activation], in Hippocampus (PMID 34742682)
- the compound promotes the reaction [[Lead results in increased astrocyte activation] which results in increased expression of GFAP protein], in Hippocampus (PMID 34742682)
- the compound results in increased astrocyte activation, in Hippocampus (PMID 34742682)
- the compound results in increased astrocyte activation, in Hypothalamus (PMID 33254826)
- [the compound results in increased astrocyte activation] which results in increased expression of GFAP protein, in Hippocampus (PMID 34742682)
- [the compound results in increased astrocyte activation] which results in increased expression of GFAP protein, in Hypothalamus (PMID 33254826)
- Lead promotes the reaction [the compound results in increased astrocyte activation], in Hippocampus (PMID 34742682)
- Lead promotes the reaction [[the compound results in increased astrocyte activation] which results in increased expression of GFAP protein], in Hippocampus (PMID 34742682)
- Tretinoin inhibits the reaction [the compound promotes the reaction [Lead results in increased astrocyte activation]], in Hippocampus (PMID 34742682)
- Tretinoin inhibits the reaction [the compound promotes the reaction [[Lead results in increased astrocyte activation] which results in increased expression of GFAP protein]], in Hippocampus (PMID 34742682)
- Tretinoin inhibits the reaction [Lead promotes the reaction [the compound results in increased astrocyte activation]], in Hippocampus (PMID 34742682)
- Tretinoin inhibits the reaction [Lead promotes the reaction [[the compound results in increased astrocyte activation] which results in increased expression of GFAP protein]], in Hippocampus (PMID 34742682)
- the compound results in increased ATP biosynthetic process, in Liver (PMID 26548909)
- the compound affects ATP hydrolysis activity, in Heart (PMID 27260466)
- Quercetin affects the reaction [the compound affects ATP hydrolysis activity], in Heart (PMID 27260466)
- Resveratrol affects the reaction [the compound affects ATP hydrolysis activity], in Heart (PMID 27260466)
- Thioctic Acid affects the reaction [the compound affects ATP hydrolysis activity], in Heart (PMID 27260466)
- [AM 251 co-treated with the compound] affects ATP metabolic process, in Liver (PMID 26847930)
- [[AM 251 co-treated with the compound] affects ATP metabolic process] which results in increased abundance of Adenosine Triphosphate, in Liver (PMID 26847930)
- celastrol inhibits the reaction [[the compound affects ATP metabolic process] which results in decreased abundance of Adenosine Triphosphate], in Quadriceps Muscle (PMID 35679966)
- the compound affects ATP metabolic process, in Quadriceps Muscle (PMID 35679966)
- the compound affects ATP metabolic process, in Liver (PMID 32759940)
- [the compound affects ATP metabolic process] which results in decreased abundance of Adenosine Triphosphate, in Quadriceps Muscle (PMID 35679966)
- [the compound affects ATP metabolic process] which results in decreased abundance of Adenosine Triphosphate, in Liver (PMID 32759940)
- Metformin inhibits the reaction [[[Streptozocin co-treated with the compound] affects ATP metabolic process] which results in decreased abundance of Adenosine Triphosphate], in Epididymis, Adipose Tissue, White, Adipocytes (PMID 37337224)
- neohesperidin inhibits the reaction [[the compound affects ATP metabolic process] which results in decreased abundance of Adenosine Triphosphate], in Liver (PMID 32759940)
- [Streptozocin co-treated with the compound] affects ATP metabolic process, in Epididymis, Adipose Tissue, White, Adipocytes (PMID 37337224)
- [[Streptozocin co-treated with the compound] affects ATP metabolic process] which results in decreased abundance of Adenosine Triphosphate, in Epididymis, Adipose Tissue, White, Adipocytes (PMID 37337224)
- tianhuang inhibits the reaction [[[Streptozocin co-treated with the compound] affects ATP metabolic process] which results in decreased abundance of Adenosine Triphosphate], in Epididymis, Adipose Tissue, White, Adipocytes (PMID 37337224)
- the compound inhibits the reaction [ERCC6 gene mutant form results in decreased auditory behavior] (PMID 25440059)
- 4-(4-fluorophenyl)sulfonyl-5-methylthio-2-phenyloxazole analog inhibits the reaction [[the compound affects autophagy] which results in decreased autolysosome], in Epididymis, Adipose Tissue, White (PMID 29650965)
- [the compound affects autophagy] which results in decreased autolysosome, in Epididymis, Adipose Tissue, White (PMID 29650965)
- the compound affects autophagy, in Epididymis, Adipose Tissue, White (PMID 29650965)
- [the compound co-treated with Exenatide] results in increased autophagy, in Acinar Cells (PMID 24534256)
- [the compound co-treated with Sitagliptin Phosphate] results in increased autophagy, in Acinar Cells (PMID 24534256)
- the compound results in increased autophagy, in Acinar Cells (PMID 24534256)
- the compound affects behavior (PMID 24680988)
- the compound affects bile acid and bile salt transport, in Serum (PMID 35390440)
- the compound affects bile acid and bile salt transport, in Feces (PMID 35390440)
- [the compound affects bile acid and bile salt transport] which results in decreased abundance of Bile Acids and Salts, in Feces (PMID 35390440)
- [the compound affects bile acid and bile salt transport] which results in increased abundance of Bile Acids and Salts, in Serum (PMID 35390440)
- tectorigenin inhibits the reaction [the compound affects bile acid and bile salt transport], in Serum (PMID 35390440)
- tectorigenin inhibits the reaction [the compound affects bile acid and bile salt transport], in Feces (PMID 35390440)
- tectorigenin inhibits the reaction [[the compound affects bile acid and bile salt transport] which results in decreased abundance of Bile Acids and Salts], in Feces (PMID 35390440)
- tectorigenin inhibits the reaction [[the compound affects bile acid and bile salt transport] which results in increased abundance of Bile Acids and Salts], in Serum (PMID 35390440)
- [the compound co-treated with 2,2',4,4'-tetrabromodiphenyl ether] results in increased bile acid biosynthetic process, in Feces (PMID 29523931)
- Oligosaccharides inhibits the reaction [the compound results in increased bile acid biosynthetic process], in Liver (PMID 28549616)
- Oligosaccharides inhibits the reaction [the compound results in increased bile acid biosynthetic process], in Intestine, Small (PMID 28549616)
- Oligosaccharides promotes the reaction [the compound results in increased bile acid biosynthetic process], in Gallbladder (PMID 28549616)
- [the compound co-treated with Streptozocin] results in increased bile acid conjugation, in Liver (PMID 29382564)
- [the compound co-treated with Streptozocin] results in increased bile acid conjugation, in Ileum (PMID 29382564)
- the compound results in increased bile acid conjugation, in Ileum (PMID 29382564)
- the compound affects bile acid metabolic process, in Plasma (PMID 33421258, 34902249)
- [the compound affects bile acid metabolic process] which results in increased abundance of Bile Acids and Salts, in Plasma (PMID 33421258, 34902249)

Compound: Dietary Fats (MeSH D004041)
